Caption: Gene triplets reveal biological networks at different levels and key genes in those networks. A: The basic network structures for logic types 1 (c ↔ a ∧ b), 3 (c ↔ a ∨ b), 5 (c ↔ a ∧~b), and 7 (c ↔ a ⊕ b); black dots represent chemical compounds. Type 5 means protein b may inhibit enzyme a or c. These structures can be applied locally to infer protein function, or on a larger scale to reveal protein network organization. B: An example illustrating the power of logic triplets to deduce the network of KDO2-lipidA synthesis []; dashed line represents a series of sequential steps catalyzed by different enzymes on different intermediate compounds. The pathway consists of three parts: i) CMP-KDO biosynthesis I in red; ii) lipid IVA biosynthesis in green; and iii) KDO transfer to lipid IVA I in blue. The listed logic triplets convincingly disclose the structure of the whole pathway, the order of enzymes, and even key proteins (in bold font). C: Logic triplets also reveal the interaction among different pathways in the whole cellular network. The upper diagram indicates that RNA-binding protein hfq regulates gene expression and protein secretion. The lower diagram illustrates the interaction among the major pathways in a cell. Numbers denote the type of logic relationships, and arrows point to the c genes in logic triplets.
Paper: Phylogenetically informed logic relationships improve detection of biological network organization. Jike Cui, et al. BMC Bioinformatics. 2011;12:476-476. PMC3402364, F3
Pathway figure: Gene triplets reveal biological networks at different levels and key genes in those networks
